Pathway: UDP-N-acetyl-alpha-D-glucosamine biosynthesis
Organism: Anaplasma marginale (strain St. Maries)

Class: Nucleotide-sugar biosynthesis

Sub-pathway: N-acetyl-alpha-D-glucosamine 1-phosphate from alpha-D-glucosamine 6-phosphate (route II)
Step 2 of 2: Bifunctional protein GlmU, gene glmU (AM058), UniProt Q5PBV0, EC 2.7.7.23, 2.3.1.157
  alpha-D-glucosamine 1-phosphate + acetyl-CoA = N-acetyl-alpha-D-glucosamine 1-phosphate + CoA + H(+) [RHEA:13725]
  N-acetyl-alpha-D-glucosamine 1-phosphate + UTP + H(+) = UDP-N-acetyl-alpha-D-glucosamine + diphosphate [RHEA:13509]
  Cofactors: Mg(2+)
  Location: Cytoplasm
  Function: Catalyzes the last two sequential reactions in the de novo biosynthetic pathway for UDP-N-acetylglucosamine (UDP-GlcNAc). The C-terminal domain catalyzes the transfer of acetyl group from acetyl coenzyme A to glucosamine-1-phosphate (GlcN-1-P) to produce N-acetylglucosamine-1-phosphate (GlcNAc-1-P), which is converted into UDP-GlcNAc by the transfer of uridine 5-monophosphate (from uridine 5-triphosphate), a reaction catalyzed by the N-terminal domain.
  Evidence for the pathway: by sequence model

Sub-pathway: UDP-N-acetyl-alpha-D-glucosamine from N-acetyl-alpha-D-glucosamine 1-phosphate
Step 1 of 1: Bifunctional protein GlmU, gene glmU (AM058), UniProt Q5PBV0, EC 2.7.7.23, 2.3.1.157
  alpha-D-glucosamine 1-phosphate + acetyl-CoA = N-acetyl-alpha-D-glucosamine 1-phosphate + CoA + H(+) [RHEA:13725]
  N-acetyl-alpha-D-glucosamine 1-phosphate + UTP + H(+) = UDP-N-acetyl-alpha-D-glucosamine + diphosphate [RHEA:13509]
  Cofactors: Mg(2+)
  Location: Cytoplasm
  Function: Catalyzes the last two sequential reactions in the de novo biosynthetic pathway for UDP-N-acetylglucosamine (UDP-GlcNAc). The C-terminal domain catalyzes the transfer of acetyl group from acetyl coenzyme A to glucosamine-1-phosphate (GlcN-1-P) to produce N-acetylglucosamine-1-phosphate (GlcNAc-1-P), which is converted into UDP-GlcNAc by the transfer of uridine 5-monophosphate (from uridine 5-triphosphate), a reaction catalyzed by the N-terminal domain.
  Evidence for the pathway: by sequence model
